MNXR121617: reaction in the MetaNetX namespace

Reaction: (9Z)-18-hydroxyoctadecenoyl-CoA (MNXM145831) + NADP(+) (MNXM5) = 18-oxo-oleoyl-CoA (MNXM147695) + H(+) (MNXM1) + NADPH (MNXM738702)
Mass and charge balanced.
EC numbers: 1.1.1

The same reaction in each source database:
- MetaCyc RXN-2121: 18-hydroxyoleoyl-CoA + NADP+ = 18-oxo-oleoyl-CoA + NADPH + H+
- ModelSEED rxn42182: NADP + (9Z)-18-hydroxyoctadec-9-enoyl-CoA = NADPH + H+ + 18-oxo-9Z-octadec-9-enoyl-CoA
